# Cobalt-dihydro-precorrin 6 + 2 S-Adenosyl-L-methionine <=> Cobalt-precorrin 8 + 2 S-Adenosyl-L-homocysteine + CO2
KEGG reaction R05813

[Equation]
Cobalt-dihydro-precorrin 6 + 2 S-Adenosyl-L-methionine <=> Cobalt-precorrin 8 + 2 S-Adenosyl-L-homocysteine + CO2

[Compounds]
- CO2 (C00011, CO2)
- S-Adenosyl-L-methionine (C00019, C15H22N6O5S)
- S-Adenosyl-L-homocysteine (C00021, C14H20N6O5S)
- Cobalt-dihydro-precorrin 6 (C11543, C44H55CoN4O16)
- Cobalt-precorrin 8 (C11545, C45H59CoN4O14)

[Substrate-product pairs]
- S-Adenosyl-L-methionine / S-Adenosyl-L-homocysteine (RC00003)
- Cobalt-dihydro-precorrin 6 / Cobalt-precorrin 8 (RC02052)

[Orthologs]
- cobalt-precorrin-6B (C15)-methyltransferase (cbiT, K02191)
- cobalt-precorrin-7 (C5)-methyltransferase (cbiE, K03399)

[Comment]
- multi-step reaction (see R07774+R07775)
